MNXR118913: acyl-CoA oxidase

Reaction: (2E,4Z)-undeca-2,4-dienoyl-CoA + H2O2 = 4-cis-undecenoyl-CoA + O2
Mass and charge balanced.
Compounds:
- (2E,4Z)-undeca-2,4-dienoyl-CoA (MNXM147742; metacycM:CPD-15654), C32H48N7O17P3S, charge -4, SMILES CCCCCC/C=C\C=C\C(=O)SCCNC(=O)CCNC(=O)[C@H](O)C(C)(C)COP(=O)([O-])OP(=O)([O-])OC[C@H]1O[C@@H](N2C=NC3=C2N=CN=C3N)[C@H](O)[C@@H]1OP(=O)([O-])[O-]
- H2O2 (MNXM732620; chebi:16240), H2O2, charge 0, SMILES [H]OO[H]
- 4-cis-undecenoyl-CoA (MNXM147823; metacycM:CPD-15668), C32H50N7O17P3S, charge -4, SMILES CCCCCC/C=C\CCC(=O)SCCNC(=O)CCNC(=O)[C@H](O)C(C)(C)COP(=O)([O-])OP(=O)([O-])OC[C@H]1O[C@@H](N2C=NC3=C2N=CN=C3N)[C@H](O)[C@@H]1OP(=O)([O-])[O-]
- O2 (MNXM735438; chebi:15379), O2, charge 0, SMILES O=O
EC numbers: 1.3.3.6 (acyl-CoA oxidase)

The same reaction in each source database:
- MetaCyc RXN-14775: 4-cis-undecenoyl-CoA + dioxygen => (2E,4Z)-undeca-2,4-dienoyl-CoA + hydrogen peroxide
- ModelSEED rxn47206: O2 + 4-cis-undecenoyl-CoA = H2O2 + 2-trans, 4-cis-undecadienoyl-CoA
